Ligand: Q3UN27
Organism: Mus musculus

Receptors in cell-cell communication lists:
- A2APM2: listed by OmniPath ligrecextra; PMID 11825873, 16189514
- Cd151 (CD151 antigen): listed by OmniPath ligrecextra; PMID 16200075
- Cdh6 (Cadherin-6): listed by OmniPath ligrecextra
- Erbb4 (Receptor tyrosine-protein kinase erbB-4): listed by OmniPath ligrecextra; PMID 17638887